Pyroptosis
Type: phenotype
Organism: Homo sapiens
Identifier: SIGNOR-PH105

Curated causal relations that act on it:
- AIM2 inflammasome (complex: AIM2, CASP1, PYCARD) up-regulates Pyroptosis (phenotype) (indirect).
  Evidence (PMID 30166988; Homo sapiens): Once activated by a ligand, inflammasomes lead to the activation of a caspase. Activated caspases allow the release of mature forms of interleukin-1β and interleukin-18 and trigger a specific pro-inflammatory cell death termed pyroptosis. Accumulating data suggest that inflammasomes, mainly NLRP3, NLRP1, and AIM2, are involved in the generation of tissue damage and immune dysfunction after trauma.
- GSDMD (Gasdermin-D) up-regulates Pyroptosis (phenotype) (indirect); regulator modified by cleavage:Asp275.
  Evidence (PMID 26375003): These results establish that proteolytic cleavage at Asp275 in GSDMDis sufficient to instructmammalian cells to undergo pyroptosis
- NLRC4 inflammasome (complex: CASP1, NAIP, NLRC4, PYCARD) up-regulates Pyroptosis (phenotype) (indirect).
  Evidence (PMID 30166988; Homo sapiens): Once activated by a ligand, inflammasomes lead to the activation of a caspase. Activated caspases allow the release of mature forms of interleukin-1β and interleukin-18 and trigger a specific pro-inflammatory cell death termed pyroptosis. Accumulating data suggest that inflammasomes, mainly NLRP3, NLRP1, and AIM2, are involved in the generation of tissue damage and immune dysfunction after trauma.
- NLRP1 inflammasome (complex: CASP1, NLRP1, PYCARD) up-regulates Pyroptosis (phenotype) (indirect).
  Evidence (PMID 30166988; Homo sapiens): Once activated by a ligand, inflammasomes lead to the activation of a caspase. Activated caspases allow the release of mature forms of interleukin-1β and interleukin-18 and trigger a specific pro-inflammatory cell death termed pyroptosis. Accumulating data suggest that inflammasomes, mainly NLRP3, NLRP1, and AIM2, are involved in the generation of tissue damage and immune dysfunction after trauma.
- NLRP3 inflammasome (complex: CASP1, NLRP3, PYCARD) up-regulates Pyroptosis (phenotype) (indirect).
  Evidence (PMID 30166988; Homo sapiens): Once activated by a ligand, inflammasomes lead to the activation of a caspase. Activated caspases allow the release of mature forms of interleukin-1β and interleukin-18 and trigger a specific pro-inflammatory cell death termed pyroptosis. Accumulating data suggest that inflammasomes, mainly NLRP3, NLRP1, and AIM2, are involved in the generation of tissue damage and immune dysfunction after trauma.